S-1-(4-hydroxyphenyl)-ethanol (cpd22731) in ModelSEED biochemistry

formula C8H10O2, charge 0, mass 138.0; SMILES C[C@H](O)c1ccc(O)cc1; InChIKey PMRFBLQVGJNGLU-LURJTMIESA-N

Synonyms: 4-(1-hydroxyethyl)phenol

MetaCyc CPD-10597

Formed in:
- H2O + p-Ethylphenol + Acceptor <=> S-1-(4-hydroxyphenyl)-ethanol + Donor-H2 (rxn25870, EC 1.17.99.-)
- H2O + O2 + 4,4'-Dihydroxy-alpha-methylstilbene => H+ + 4-Hydroxybenzoate + S-1-(4-hydroxyphenyl)-ethanol (rxn46742)
Consumed in:
- NAD + S-1-(4-hydroxyphenyl)-ethanol <=> NADH + H+ + 4'-Hydroxyacetophenone (rxn25871, EC 1.1.1.-)